Lactaldehyde reductase (fucO, b2799, UniProt P0A9S1); also called Propanediol oxidoreductase

Organism: Escherichia coli K-12 MG1655
EC: 1.1.1.77
General function: Involved in oxidoreductase activity
Specific function: (R)-propane-1,2-diol + NAD(+) = (R)- lactaldehyde + NADH

Reactions:
(S)-lactaldehyde + NADH + Hydrogen ion + Lactaldehyde => NAD + Propylene glycol

Pathways:
Glyoxylate and dicarboxylate metabolism (ec00630); Microbial metabolism in diverse environments (ec01120); Propanoate metabolism (ec00640); Pyruvate metabolism (ec00620)

Metabolites:
(R)-Propane-1,2-diol; (S)-Lactaldehyde; (S)-Propane-1,2-diol; D-Lactaldehyde; Ethylene glycol; Glycolaldehyde; Hydrogen ion; Lactaldehyde; NAD; NADH; Propylene glycol

Gene Ontology:
Function: binding; catalytic activity; cation binding; ion binding; metal ion binding; oxidoreductase activity
Process: metabolic process; oxidation reduction

References:
PMID 9278503, PMID 2553671, PMID 2661535, PMID 16738553, PMID 2664711, PMID 8385012